folate polyglutamylation
Source: HumanCyc, through Pathway Commons. Organism: Homo sapiens.
Genes (5): FPGS, MTHFD1, MTHFD1L, SHMT1, SHMT2
Small molecules (5): L-glutamate(1-); L-serine zwitterion; formate; glycine zwitterion; tetrahydrofolyl-poly(glutamic acid) macromolecule
The pairs below are inferred automatically from reactions and complexes. Any citations are for those, not for the pair itself.

Binary relations derived from the pathway's reactions:
MTHFD1L catalyses a step that precedes the step catalysed by MTHFD1 [PMID 1881876, 16171773].
SHMT1 catalyses a step that precedes the step catalysed by MTHFD1L [PMID 8505317, 16171773]; MTHFD1 [PMID 1881876, 2786332, 8505317, 8611185, 9038835]; SHMT2 [PMID 627563, 8999870].
SHMT2 catalyses a step that precedes the step catalysed by MTHFD1L [PMID 8218174, 8505317, 8611185, 8999870, 9038835, 12937168 and 3 more]; MTHFD1 [PMID 1881876, 8218174, 8505317, 8611185, 8999870, 9038835 and 1 more].
formate is consumed under control of MTHFD1L [PMID 12937168, 16171773, 19948730]; MTHFD1 [PMID 1881876, 3053686, 3871768, 12937168].
tetrahydrofolyl-poly(glutamic acid) macromolecule is consumed under control of MTHFD1L [PMID 16171773]; MTHFD1 [PMID 1881876, 3053686, 3871768]; SHMT1 [PMID 8505317, 9753690]; SHMT2 [PMID 8999870].
L-glutamate(1-) is consumed under control of FPGS [PMID 1409616, 8662720, 10777604].
L-serine zwitterion is consumed under control of SHMT1 [PMID 8505317, 9753690]; SHMT2 [PMID 8999870].
glycine zwitterion is consumed under control of SHMT1 [PMID 8505317]; SHMT2 [PMID 8999870, 21876188].
Each of tetrahydrofolyl-poly(glutamic acid) macromolecule, L-serine zwitterion is used to produce glycine zwitterion [PMID 9753690].
glycine zwitterion is used to produce tetrahydrofolyl-poly(glutamic acid) macromolecule [PMID 9753690]; L-serine zwitterion [PMID 9753690, 21876188].
SHMT1 controls production of L-serine zwitterion, tetrahydrofolyl-poly(glutamic acid) macromolecule [PMID 8505317]; glycine zwitterion [PMID 627563, 3110140, 6795186, 8505317, 9753690, 11802770].
SHMT2 controls production of glycine zwitterion, tetrahydrofolyl-poly(glutamic acid) macromolecule [PMID 8999870]; L-serine zwitterion [PMID 8999870, 21876188].
formate reacts with tetrahydrofolyl-poly(glutamic acid) macromolecule [PMID 3053686, 3871768].
tetrahydrofolyl-poly(glutamic acid) macromolecule reacts with L-serine zwitterion [PMID 9753690].